MNXR133359: NAD(+) glycohydrolase

Reaction: nicotinamide guanine dinucleotide + 2 H(+) = Cyclic GDP-ribose + nicotinamide
Mass and charge balanced.
EC numbers: 3.2.2.5 (NAD(+) glycohydrolase)

The same reaction in each source database:
- SABIO-RK 7305: Nicotinamide guanine dinucleotide = Nicotinamide + Cyclic GDP-ribose
